Equation: dodecanoyl-[ACP] + alpha-Kdo-(2->4)-alpha-Kdo-(2->6)-lipid IVA (E. coli) = alpha-Kdo-(2->4)-alpha-Kdo-(2->6)-(dodecanoyl)-lipid IVA (E. coli) + holo-[ACP]
Left side:
- dodecanoyl-[ACP]: GENERIC:9644; reactive part dodecanoyl-pantetheine-4-phosphoryl-serine residue (CHEBI:65264)
- alpha-Kdo-(2->4)-alpha-Kdo-(2->6)-lipid IVA (E. coli) [(KDO)2-lipid IVA(6−)]: CHEBI:60365; formula C84H148N2O37P2, charge -6; SMILES CCCCCCCCCCC[C@@H](O)CC(=O)N[C@H]1[C@H](OC[C@H]2O[C@H](OP(=O)([O-])[O-])[C@H](NC(=O)C[C@H](O)CCCCCCCCCCC)[C@@H](OC(=O)C[C@H](O)CCCCCCCCCCC)[C@@H]2O)O[C@H](CO[C@]2(C(=O)[O-])C[C@@H](O[C@]3(C(=O)[O-])C[C@@H](O)[C@@H](O)[C@@H]([C@H](O)CO)O3)[C@@H](O)[C@@H]([C@H](O)CO)O2)[C@@H](OP(=O)([O-])[O-])[C@@H]1OC(=O)C[C@H](O)CCCCCCCCCCC
Right side:
- alpha-Kdo-(2->4)-alpha-Kdo-(2->6)-(dodecanoyl)-lipid IVA (E. coli) [(KDO)2-(lauroyl)-lipid IVA(6−)]: CHEBI:61524; formula C96H170N2O38P2, charge -6; SMILES CCCCCCCCCCCC(=O)O[C@H](CCCCCCCCCCC)CC(=O)N[C@H]1[C@H](OC[C@H]2O[C@H](OP(=O)([O-])[O-])[C@H](NC(=O)C[C@H](O)CCCCCCCCCCC)[C@@H](OC(=O)C[C@H](O)CCCCCCCCCCC)[C@@H]2O)O[C@H](CO[C@]2(C(=O)[O-])C[C@@H](O[C@]3(C(=O)[O-])C[C@@H](O)[C@@H](O)[C@@H]([C@H](O)CO)O3)[C@@H](O)[C@@H]([C@H](O)CO)O2)[C@@H](OP(=O)([O-])[O-])[C@@H]1OC(=O)C[C@H](O)CCCCCCCCCCC
- holo-[ACP]: GENERIC:9685; reactive part O-(pantetheine-4'-phosphoryl)-L-serine residue (CHEBI:64479)
Reaction SMILES (left to right): *N[C@@H](COP(=O)([O-])OCC(C)(C)[C@@H](O)C(=O)NCCC(=O)NCCSC(=O)CCCCCCCCCCC)C(*)=O.CCCCCCCCCCC[C@@H](O)CC(=O)N[C@H]1[C@H](OC[C@H]2O[C@H](OP(=O)([O-])[O-])[C@H](NC(=O)C[C@H](O)CCCCCCCCCCC)[C@@H](OC(=O)C[C@H](O)CCCCCCCCCCC)[C@@H]2O)O[C@H](CO[C@]2(C(=O)[O-])C[C@@H](O[C@]3(C(=O)[O-])C[C@@H](O)[C@@H](O)[C@@H]([C@H](O)CO)O3)[C@@H](O)[C@@H]([C@H](O)CO)O2)[C@@H](OP(=O)([O-])[O-])[C@@H]1OC(=O)C[C@H](O)CCCCCCCCCCC>>[H][C@]1([C@H](O)CO)O[C@@](O[C@@H]2C[C@](OC[C@H]3O[C@@H](OC[C@H]4O[C@H](OP(=O)([O-])[O-])[C@H](NC(=O)C[C@H](O)CCCCCCCCCCC)[C@@H](OC(=O)C[C@H](O)CCCCCCCCCCC)[C@@H]4O)[C@H](NC(=O)C[C@@H](CCCCCCCCCCC)OC(=O)CCCCCCCCCCC)[C@@H](OC(=O)C[C@H](O)CCCCCCCCCCC)[C@@H]3OP(=O)([O-])[O-])(C(=O)[O-])O[C@]([H])([C@H](O)CO)[C@@H]2O)(C(=O)[O-])C[C@@H](O)[C@H]1O.*N[C@@H](COP(=O)([O-])OCC(C)(C)[C@@H](O)C(=O)NCCC(=O)NCCS)C(*)=O
Status: approved, chemically balanced.
Specific form of: an alpha-Kdo-(2->4)-alpha-Kdo-(2->6)-lipid IVA + a fatty acyl-[ACP] = an alpha-Kdo-(2->4)-alpha-Kdo-(2->6)-(acyl)-lipid IVA + holo-[ACP] (RHEA:69396)

Enzymes curated in Swiss-Prot (2 proteins, 2 organisms):
- Escherichia coli (strain K12): lpxL (P0ACV0; experimental; PMID:18656959)
- Escherichia coli O157:H7: lpxL (P0ACV1; by sequence model)

Literature: PMID:2203778, PMID:18656959, PMID:8662613

Enzyme classification: EC 2.3.1.241, Kdo2-lipid IVA acyltransferase
Gene Ontology function: GO:0008913 Kdo2-lipid IVA acyltransferase activity
Cross-references: EcoCyc LAUROYLACYLTRAN-RXN; MetaCyc LAUROYLACYLTRAN-RXN; KEGG R05146
Rhea entry RHEA:28442.
